Tfdp1 (transcription factor Dp 1)
Mus musculus, TRRUST v2

Content: regulatory links found by sentence-based text mining and checked by hand

Activated targets (2):
- Cdkn1a (cyclin dependent kinase inhibitor 1A): PMID 9191053
- Mybl2 (Myb proto-oncogene like 2): PMID 8806697

Repressed targets (2):
- Ccnd1 (cyclin D1): PMID 10611246
- Trp53 (transformation related protein 53): PMID 8557038

Targets, direction not stated (1):
- Tcf3 (transcription factor 3): PMID 1833634
